EGFR signaling pathway modified from MetaCore®
Associations of mRNA:microRNA for the Shared Downstream Molecules of EGFR and Alternative Tyrosine Kinase Receptors in Non-small Cell Lung Cancer. Fengfeng Wang, et al. Front Genet. 2016;7:173. PMC5061729, F1

EGFR signaling pathway modified from MetaCore®. The downstream molecules shared with the other TKRs (c-MET, Ron, PDGFR, and IGF-1R) were marked by arrowed lines with different colors.

Automatic matches of the figure's words to Homo sapiens gene names (unchecked): EGFR, IGF1R, PLCG1, PTK2, NCK1, CBL, JAK2, GRB2, SRC, SHC1
